# PTPRD (protein tyrosine phosphatase receptor type D)

Organism: Homo sapiens
Source: DEPOD

Protein substrates and sites (1):
- STAT3 (signal transducer and activator of transcription 3): Tyr-705 GSAAPyLKTKF (in vitro and in vivo); PMID 19478061
